Reaction: Acetyl-CoA + 3-Methylbutanol <-> Coenzyme A + Isoamyl acetate (SABIO-RK)
MetaNetX Reaction: MNXR102164
MetaCyc Reaction: RXN-19384

Saccharomyces cerevisiae: alcohol O-acetyltransferase (EC 2.3.1.84), ATF1 (P40353). Source: The purification, properties and internal peptide sequences of alcohol acetyltransferase isolated from Saccharomyces cerevisiae Kyokai No. 7 (PMID 7764365).
  3-Methylbutanol + Acetyl-CoA => Coenzyme A + Isoamyl acetate; rate law Michaelis-Menten; pH 7.5, 25 °C; Km(Acetyl-CoA) 0.00019 M, concentration(3-Methylbutanol) 0.046 M, concentration(Acetyl-CoA) 0 to 0.001 M
  Acetyl-CoA + 3-Methylbutanol => Coenzyme A + Isoamyl acetate; rate law Michaelis-Menten; pH 7.5, 25 °C; concentration(Acetyl-CoA) 0.001 M, Km(3-Methylbutanol) 0.0298 M, concentration(3-Methylbutanol) 0 to 0.046 M